A biochemical reaction

## Equation
trans,trans-Farnesyl diphosphate <=> cis-Muurola-4(14),5-diene + Diphosphate

## Compounds
- Diphosphate (C00013, H4P2O7)
- trans,trans-Farnesyl diphosphate (C00448, C15H28O7P2)
- cis-Muurola-4(14),5-diene (C19754, C15H24)

## Substrate-product pairs
- trans,trans-Farnesyl diphosphate / cis-Muurola-4(14),5-diene (RC02594)

The reaction described above: (2E,6E)-farnesyl-diphosphate diphosphate-lyase (cis-muuroladiene-forming)
KEGG reaction R09627

## Enzymes
- cis-muuroladiene synthase (EC 4.2.3.67)

## Cross-references
- RHEA: 29494
